OptFlux repository model AraGEM: Styrene degradation
Organism: Arabidopsis thaliana
4 reactions and 4 genes.

- Acetaldehyde + Pyruvate_c <-> 4-Hydroxy-2-oxopentanoate in the cytosol. threonine aldolase family protein (EC 4.1.3.39), no gene assigned.
- Acetoacetate + Fumarate <-> 4-Fumarylacetoacetate + H2O_c in the cytosol. fumarylacetoacetase, putative (EC 3.7.1.2), encoded by AT1G12050.
- Phenylacetonitrile + 2 H2O_c -> Phenylacetic acid + NH3_c in the cytosol. NIT2 (NITRILASE 2) (EC 3.5.5.1), encoded by NIT2 or NIT3 or NIT4.
- Homogentisate + Oxygen_c -> 4-Maleylacetoacetate in the cytosol. homogentisate 1,2-dioxygenase (EC 1.13.11.5), no gene assigned.

Genes: AT1G12050, NIT2, NIT3, NIT4